FUS mutation
KEGG variant 2521v1, Homo sapiens
Type: 
Gene: FUS  RNA-binding protein FUS isoform 1

Variations
mutations; OmimVar: 137070

Networks
Amyotrophic lateral sclerosis (nt06464)
Spliceosome (nt06547)

Diseases
Amyotrophic lateral sclerosis (ALS) (H00058)
Essential tremor (H01577)

References
Nguyen HP et al. ALS Genes in the Genomic Era and their Implications for FTD. Trends Genet 34:404-423 (2018) doi:10.1016/j.tig.2018.03.001
Khalil B and Lievens JC. Mitochondrial quality control in amyotrophic lateral sclerosis: towards a common pathway? Neural Regen Res 12:1052-1061 (2017) doi:10.4103/1673-5374.211179
